# UDP-3-O-(3-hydroxytetradecanoyl)-N-acetylglucosamine
KEGG compound C04738
Also called: UDP-3-O-(beta-hydroxymyristoyl)-N-acetylglucosamine; UDP-3-O-[(3R)-3-hydroxymyristoyl]-N-acetylglucosamine

## Properties
- Formula: C31H53N3O19P2
- Exact mass: 833.2749
- Mol weight: 833.71

## Reactions
- (3R)-3-Hydroxytetradecanoyl-[acyl-carrier protein] + UDP-N-acetyl-alpha-D-glucosamine <=> Acyl-carrier protein + UDP-3-O-(3-hydroxytetradecanoyl)-N-acetylglucosamine (R04567, EC 2.3.1.129)
- UDP-3-O-(3-hydroxytetradecanoyl)-N-acetylglucosamine + H2O <=> UDP-3-O-(3-hydroxytetradecanoyl)-D-glucosamine + Acetate (R04587, EC 3.5.1.108)

## Pathways
- Lipopolysaccharide biosynthesis (map00540)
- Metabolic pathways (map01100)

## Modules
- KDO2-lipid A biosynthesis, Raetz pathway, LpxL-LpxM type (M00060)

## Classification
- Lipids > SL  Saccharolipids > SL01 Acylaminosugars > SL0102 Diacylaminosugars

## Cross-references
- PubChem: 7309
- ChEBI: 61537
- LIPIDMAPS: LMSL01020003
- PDB-CCD: U20[PDBj]
- J-GLOBAL: J2.753.465A
